RAP1A: innate immunity interactions
Curated in InnateDB. Organism: Homo sapiens.

- BIN1 physically interacts with RAP1A (physical interaction). antibody array, umbilical vein endothelial cell line, PMID 15207703
- BMX physically interacts with RAP1A (physical interaction). antibody array, umbilical vein endothelial cell line, PMID 15207703; coimmunoprecipitation, umbilical vein endothelial cell line, PMID 15207703
- FADD physically interacts with RAP1A (physical interaction). antibody array, umbilical vein endothelial cell line, PMID 15207703
- FAF1 physically interacts with RAP1A (physical interaction). antibody array, umbilical vein endothelial cell line, PMID 15207703
- FAS physically interacts with RAP1A (physical interaction). antibody array, umbilical vein endothelial cell line, PMID 15207703
- HDAC1 physically interacts with RAP1A (physical interaction). antibody array, umbilical vein endothelial cell line, PMID 15207703
- LCP2 interacts with RAP1A (physical association). coimmunoprecipitation, T cell, T-lymphocyte cell line, PMID 19812192
- MLLT4 physically interacts with RAP1A (physical interaction). two hybrid, PMID 10922060; anti tag coimmunoprecipitation, fibroblast, kidney, PMID 10922060; pull down, PMID 10922060
- PLCE1 physically interacts with RAP1A (physical interaction). affinity chromatography technology, PMID 11022048
- RAP1A physically interacts with PDE6D (physical interaction). two hybrid, PMID 11980706; two hybrid, PMID 11786539
- RAP1A physically interacts with RALGDS (physical interaction). two hybrid, PMID 10922060; pull down, PMID 10085114; affinity chromatography technology, PMID 16142231; two hybrid, PMID 15856025
- RAP1A physically interacts with RAP1GDS1 (physical interaction). two hybrid, PMID 11948427
- SMARCA2 physically interacts with RAP1A (physical interaction). antibody array, umbilical vein endothelial cell line, PMID 15207703
- TCEB3 physically interacts with RAP1A (physical interaction). antibody array, umbilical vein endothelial cell line, PMID 15207703
- TNFRSF10C physically interacts with RAP1A (physical interaction). antibody array, umbilical vein endothelial cell line, PMID 15207703